Strontium ranelate Drug Metabolism (SMP0130624, PW132292)

Organism: Homo sapiens
Category: Metabolite Pathway / Metabolic

Proteins
Solute carrier organic anion transporter family member 1B1 (SLCO1B1, Q9Y6L6)

Compounds and other labels in the diagram
Liver; Strontium

Description
Strontium ranelate is a drug that is not metabolized by the human body as determined by current research and biotransformer analysis. Strontium ranelate passes through the liver and is then excreted from the body mainly through the kidney.

References
PMID 29126136, PMID 10358072, PMID 10601278, PMID 10644574